Organism: Homo sapiens
Source: CORUM
Cell line: WISH cells, IFNalpha2-treated
Purification: anti bait coimmunoprecipitation
Reference: PMID 23110939

Subunits (3):
- TYK2 (tyrosine kinase 2): Non-receptor tyrosine-protein kinase TYK2
- STAT1 (signal transducer and activator of transcription 1): Signal transducer and activator of transcription 1-alpha/beta
- IFNAR1 (interferon alpha and beta receptor subunit 1): Interferon alpha/beta receptor 1

Complex: IFNAR1-STAT1alpha-TYK2 complex
TYK2 and STAT1 alpha associate with IFNAR1 in the nucleus of cells treated with type I IFN (PMID:23110939).
Functions: nucleus; cytokine-mediated signaling pathway; response to interferon-alpha; innate immune response; regulation of receptor signaling pathway via JAK-STAT; defense response to virus; type I interferon-mediated signaling pathway
